EC 1.1.1.305: UDP-glucuronic acid oxidase (UDP-4-keto-hexauronic acid decarboxylating)

Other names: ArnADH; UDP-GlcUA decarboxylase
Class: Oxidoreductases (EC 1.-.-.-) > Acting on the CH-OH group of donors (EC 1.1.-.-) > With NAD(+) or NADP(+) as acceptor (EC 1.1.1.-)
Reaction catalysed:
- UDP-alpha-D-glucuronate + NAD(+) = UDP-beta-L-threo-pentopyranos-4-ulose + CO2 + NADH
Rhea reactions: UDP-alpha-D-glucuronate + NAD(+) = UDP-beta-L-threo-pentopyranos-4-ulose + CO2 + NADH (RHEA:24702)
Comments:
- The activity is part of a bifunctional enzyme also performing the reaction of EC 2.1.2.13.
- Formerly EC 1.1.1.n1.
Pathways recorded on its proteins:
- Nucleotide-sugar biosynthesis; UDP-4-deoxy-4-formamido-beta-L-arabinose biosynthesis; UDP-4-deoxy-4-formamido-beta-L-arabinose from UDP-alpha-D-glucuronate (150)
- Bacterial outer membrane biogenesis; lipopolysaccharide biosynthesis (75)

Swiss-Prot proteins (75 in 75 organisms):
- Aeromonas hydrophila subsp. hydrophila (strain ATCC 7966 / DSM 30187 / BCRC 13018 / CCUG 14551 / JCM 1027 / KCTC 2358 / NCIMB 9240 / NCTC 8049): arnA (A0KGY6)
- Aeromonas salmonicida (strain A449): arnA (A4SQW9)
- Enterobacter sp. (strain 638): arnA (A4WAM3)
- Erwinia tasmaniensis (strain DSM 17950 / CFBP 7177 / CIP 109463 / NCPPB 4357 / Et1/99): arnA (B2VBI9)
- Escherichia coli (strain 55989 / EAEC): arnA (B7LAS0)
- Escherichia coli (strain ATCC 8739 / DSM 1576 / NBRC 3972 / NCIMB 8545 / WDCM 00012 / Crooks): arnA (B1IXT2)
- Escherichia coli (strain K12 / DH10B): arnA (B1X8W8)
- Escherichia coli (strain K12 / MC4100 / BW2952): arnA (C4ZU97)
- Escherichia coli (strain K12): arnA (P77398)
- Escherichia coli (strain SE11): arnA (B6I7J8)
- Escherichia coli (strain SMS-3-5 / SECEC): arnA (B1LLK9)
- Escherichia coli (strain UTI89 / UPEC): arnA (Q1R9G0)
- Escherichia coli O127:H6 (strain E2348/69 / EPEC): arnA (B7UFR7)
- Escherichia coli O139:H28 (strain E24377A / ETEC): arnA (A7ZP73)
- Escherichia coli O157:H7: arnA (Q8XDZ3)
- Escherichia coli O157:H7 (strain EC4115 / EHEC): arnA (B5YXP8)
- Escherichia coli O17:K52:H18 (strain UMN026 / ExPEC): arnA (B7N5M0)
- Escherichia coli O1:K1 / APEC: arnA (A1ADA7)
- Escherichia coli O45:K1 (strain S88 / ExPEC): arnA (B7MG22)
- Escherichia coli O6:H1 (strain CFT073 / ATCC 700928 / UPEC): arnA (Q8FFM1)
- Escherichia coli O6:K15:H31 (strain 536 / UPEC): arnA (Q0TFI7)
- Escherichia coli O7:K1 (strain IAI39 / ExPEC): arnA (B7NNT4)
- Escherichia coli O8 (strain IAI1): arnA (B7M5T7)
- Escherichia coli O81 (strain ED1a): arnA (B7MXT6)
- Escherichia coli O9:H4 (strain HS): arnA (A8A2C2)
- Escherichia fergusonii (strain ATCC 35469 / DSM 13698 / CCUG 18766 / IAM 14443 / JCM 21226 / LMG 7866 / NBRC 102419 / NCTC 12128 / CDC 0568-73): arnA (B7LM76)
- Klebsiella pneumoniae subsp. pneumoniae (strain ATCC 700721 / MGH 78578): arnA (A6TF98)
- Klebsiella variicola (strain 342) (Klebsiella pneumoniae): arnA (B5XTK9)
- Pectobacterium atrosepticum (strain SCRI 1043 / ATCC BAA-672) (Erwinia carotovora subsp. atroseptica): arnA (Q6D2F1)
- Pectobacterium carotovorum subsp. carotovorum (strain PC1): arnA (C6DAW5)
- Photorhabdus laumondii subsp. laumondii (strain DSM 15139 / CIP 105565 / TT01) (Photorhabdus luminescens subsp. laumondii): arnA (Q7N3Q7)
- Proteus mirabilis (strain HI4320): arnA (B4ETL7)
- Pseudomonas aeruginosa (strain ATCC 15692 / DSM 22644 / CIP 104116 / JCM 14847 / LMG 12228 / 1C / PRS 101 / PAO1): arnA (Q9HY63)
- Pseudomonas aeruginosa (strain LESB58): arnA (B7VBN2)
- Pseudomonas aeruginosa (strain UCBPP-PA14): arnA (Q02R25)
- Pseudomonas fluorescens (strain ATCC BAA-477 / NRRL B-23932 / Pf-5): arnA (Q4KC82)
- Pseudomonas fluorescens (strain Pf0-1): arnA (Q3KCC1)
- Pseudomonas fluorescens (strain SBW25): arnA (C3KAD2)
- Pseudomonas paraeruginosa (strain DSM 24068 / PA7) (Pseudomonas aeruginosa (strain PA7)): arnA (A6V1P0)
- Pseudomonas savastanoi pv. phaseolicola (strain 1448A / Race 6) (Pseudomonas syringae pv. phaseolicola (strain 1448A / Race 6)): arnA (Q48HZ1)
- Pseudomonas syringae pv. syringae (strain B728a): arnA (Q4ZSZ2)
- Salmonella agona (strain SL483): arnA (B5EZH8)
- Salmonella choleraesuis (strain SC-B67): arnA (P0C0R6)
- Salmonella dublin (strain CT_02021853): arnA (B5FNT9)
- Salmonella enteritidis PT4 (strain P125109): arnA (B5R272)
- Salmonella gallinarum (strain 287/91 / NCTC 13346): arnA (B5RCC4)
- Salmonella heidelberg (strain SL476): arnA (B4TBG6)
- Salmonella newport (strain SL254): arnA (B4SYX1)
- Salmonella paratyphi A (strain AKU_12601): arnA (B5BCP6)
- Salmonella paratyphi A (strain ATCC 9150 / SARB42): arnA (Q5PNA6)
- Salmonella paratyphi B (strain ATCC BAA-1250 / SPB7): arnA (A9N5B2)
- Salmonella paratyphi C (strain RKS4594): arnA (C0Q069)
- Salmonella schwarzengrund (strain CVM19633): arnA (B4TPI2)
- Salmonella typhi: arnA (Q8Z540)
- Salmonella typhimurium (strain LT2 / SGSC1412 / ATCC 700720): arnA (O52325)
- Serratia proteamaculans (strain 568): arnA (A8GDR7)
- Shewanella sediminis (strain HAW-EB3): arnA (A8FRR2)
- Shigella boydii serotype 18 (strain CDC 3083-94 / BS512): arnA (B2TW38)
- Shigella boydii serotype 4 (strain Sb227): arnA (Q31YK2)
- Shigella dysenteriae serotype 1 (strain Sd197): arnA (Q32DT3)
- Shigella flexneri: arnA (Q83QT8)
- Shigella flexneri serotype 5b (strain 8401): arnA (Q0T2M8)
- Shigella sonnei (strain Ss046): arnA (Q3YZV1)
- Sodalis glossinidius (strain morsitans): arnA (Q2NRV7)
- Wigglesworthia glossinidia brevipalpis: arnA (Q8D341)
- Yersinia enterocolitica serotype O:8 / biotype 1B (strain NCTC 13174 / 8081): arnA (A1JPN5)
- Yersinia pestis: arnA (Q8ZDX8)
- Yersinia pestis (strain Pestoides F): arnA (A4TIM4)
- Yersinia pestis bv. Antiqua (strain Angola): arnA (A9R093)
- Yersinia pestis bv. Antiqua (strain Antiqua): arnA (Q1C742)
- Yersinia pestis bv. Antiqua (strain Nepal516): arnA (Q1CIH7)
- Yersinia pseudotuberculosis serotype I (strain IP32953): arnA (Q93PD8)
- Yersinia pseudotuberculosis serotype IB (strain PB1/+): arnA (B2K5L3)
- Yersinia pseudotuberculosis serotype O:1b (strain IP 31758): arnA (A7FHH4)
- Yersinia pseudotuberculosis serotype O:3 (strain YPIII): arnA (B1JJ30)
